Reaction catalysed:
- Endopeptidase for which the P1 residue is preferably hydrophobic
Cofactors recorded on its proteins: Mg(2+) (12)

Swiss-Prot proteins (12 in 12 organisms):
- Human immunodeficiency virus type 2 subtype A (isolate BEN) (HIV-2): gag-pol (P18096)
- Human immunodeficiency virus type 2 subtype A (isolate CAM2) (HIV-2): gag-pol (P24107)
- Human immunodeficiency virus type 2 subtype A (isolate D194) (HIV-2): gag-pol (P17757)
- Human immunodeficiency virus type 2 subtype A (isolate Ghana-1) (HIV-2): gag-pol (P18042)
- Human immunodeficiency virus type 2 subtype A (isolate KR) (HIV-2): gag-pol (Q74120)
- Human immunodeficiency virus type 2 subtype A (isolate NIH-Z) (HIV-2): gag-pol (P05962)
- Human immunodeficiency virus type 2 subtype A (isolate ROD) (HIV-2): gag-pol (P04584)
- Human immunodeficiency virus type 2 subtype A (isolate SBLISY) (HIV-2): gag-pol (P12451)
- Human immunodeficiency virus type 2 subtype A (isolate ST) (HIV-2): gag-pol (P20876)
- Human immunodeficiency virus type 2 subtype B (isolate D205) (HIV-2): gag-pol (P15833)
- Human immunodeficiency virus type 2 subtype B (isolate EHO) (HIV-2): gag-pol (Q89928)
- Human immunodeficiency virus type 2 subtype B (isolate UC1) (HIV-2): gag-pol (Q76634)

This is EC 3.4.23.47, HIV-2 retropepsin.
Class: Hydrolases (EC 3.-.-.-) > Acting on peptide bonds (peptidases) (EC 3.4.-.-) > Aspartic endopeptidases (EC 3.4.23.-)
Comments:
- Responsible for the post-translational processing of the human immunodeficiency virus polyprotein.
- Belongs to peptidase family A2.
